Uptake of E1S from the blood by organic anion transporting polypeptides (OATPs) and other SLC-Transporters
The Sulfatase Pathway for Estrogen Formation: Targets for the Treatment and Diagnosis of Hormone-Associated Tumors. Lena Secky, et al. J Drug Deliv. 2013;2013:957605. PMC3586502, F2

Uptake of E1S from the blood by organic anion transporting polypeptides (OATPs) and other SLC-Transporters. Biotransformation is mediated by phase 1 biotransformation (cytochrome P450 and isoenzymes) and phase 2 biotransformation (sulfotransferase and sulfatase). The excretion of sulfated estrogens is achieved by the breast cancer resistant protein (BCRP, ABCG2) and multidrug resistance related proteins (MRPs). Uptake, biotransformation and excretion is transcriptionally regulated by nuclear receptors, for example, the pregnane X receptor (PXR), which acts as a xenobiotic-activated transcription factor.

Possible Homo sapiens genes, matched automatically to the figure's text: ABCG2, CCL21, CYP2B6, MRPS7, MRPS2, MRPS5, MRPS6, MRPS9, MRPS10, MRPS11, MRPS12, MRPS14, MRPS15, MRPS16, MRPS17, MRPS18A, MRPS18B, MRPS18C, MRPS21, MRPS22, MRPS23, MRPS24, MRPS25, MRPS26, MRPS27, MRPS28, DAP3, MRPS30, MRPS31, MRPS33, MRPS34, MRPS35, ARSH
